# CRLF2
Organism: Homo sapiens
Protein name: Cytokine receptor-like factor 2

Receptors in cell-cell communication lists:
CRLF2+IL7R+TSLP: listed by CellPhoneDB (via LIANA), LIANA consensus, OmniPath ligrecextra
IL7R (Interleukin-7 receptor subunit alpha): listed by NicheNet v1; predicted
IL7R+CRLF2: listed by CellPhoneDB v5; receptor-receptor